A lipid-related gene of Escherichia coli K-12 (LIPID MAPS Proteome Database).

Summary: 3,5-tetradecadienoyl-CoA is the preferred substrate for thioesterase III, which is induced by fatty acids, suggesting a role in beta-oxidation of fatty acids (Nie, 2008). [More information is available at EcoGene: EG13251]. Thioesterase III is a long-chain acyl-CoA thioesterase that is involved in the -oxidation of oleic acid. [More information is available at EcoCyc: G6244].
Biophysicochemical Properties: Kinetic parameters: KM=3.0 uM for 3,5-cis-tetradecadienoyl-CoA {ECO:0000269 PubMed:18576672}; KM=10.8 uM for 3,5-cis-dodecadienoyl-CoA {ECO:0000269 PubMed:18576672}; KM=5.8 uM for 3-hydroxytetradecanoyl-CoA {ECO:0000269 PubMed:18576672}; KM=6.0 uM for palmitoyl-CoA {ECO:0000269 PubMed:18576672}; KM=6.3 uM for myristoyl-CoA {ECO:0000269 PubMed:18576672}; KM=13.0 uM for lauroyl-CoA {ECO:0000269 PubMed:18576672}; Vmax=101.3 umol/min/mg enzyme with 3,5-cis-tetradecadienoyl-CoA as substrate {ECO:0000269 PubMed:18576672}; Vmax=92.3 umol/min/mg enzyme with 3,5-cis-dodecadienoyl-CoA as substrate {ECO:0000269 PubMed:18576672}; Vmax=45.5 umol/min/mg enzyme with 3-hydroxytetradecanoyl-CoA as substrate {ECO:0000269 PubMed:18576672}; Vmax=43.5 umol/min/mg enzyme with palmitoyl-CoA as substrate {ECO:0000269 PubMed:18576672}; Vmax=26.4 umol/min/mg enzyme with myristoyl-CoA as substrate {ECO:0000269 PubMed:18576672}; Vmax=6.9 umol/min/mg enzyme with lauroyl-CoA as substrate {ECO:0000269 PubMed:18576672};
Function: Long-chain acyl-CoA thioesterase with a preference for 3,5-tetradecadienoyl-CoA. Could be involved in beta-oxidation of fatty acids. {ECO:0000269 PubMed:18576672}.
Induction: Up-regulated by growth on oleic acid. Repressed by FadR and by the cyclic AMP receptor protein-cAMP (CRP-cAMP) complex. {ECO:0000269 PubMed:18576672, ECO:0000269 PubMed:19684132}.
Similarity: Belongs to the 4-hydroxybenzoyl-CoA thioesterase family. {ECO:0000305}.
Subunit: Homotetramer. {ECO:0000305}.
BioCyc pathways: oleate beta-oxidation
GO function: acyl-CoA hydrolase activity (IDA)
GO process: fatty acid beta-oxidation (IEP)
Domains: HotDog domain; Thioesterase superfamily; YbgC/YbaW

Name of this entry: fadM, long-chain acyl-CoA thioesterase III (Escherichia coli K-12).